Relations of Homo sapiens PRSS37 in Comparative Toxicogenomics Database, through Pathway Commons

PRSS37 is affected by benzo[a]pyrene [PMID 27901495]; bis(2-ethylhexyl) phthalate [PMID 31163220]; folic acid [PMID 21867686]; silicon dioxide [PMID 25895662]; valproic acid [PMID 29154799].